RHEA:43124: tRNA (guanine(10)-N(2))-dimethyltransferase

Enzyme classification: EC 2.1.1.213, tRNA (guanine(10)-N(2))-dimethyltransferase
Equation: guanosine(10) in tRNA + 2 S-adenosyl-L-methionine = N(2)-dimethylguanosine(10) in tRNA + 2 S-adenosyl-L-homocysteine + 2 H(+)
Left side:
- guanosine(10) in tRNA: GENERIC:10355; reactive part GMP residue (CHEBI:74269, position 10)
- 2 x S-adenosyl-L-methionine [S-adenosyl-L-methionine zwitterion]: CHEBI:59789; formula C15H23N6O5S, charge 1; SMILES C[S+](CC[C@H]([NH3+])C(=O)[O-])C[C@H]1O[C@@H](n2cnc3c(N)ncnc32)[C@H](O)[C@@H]1O
Right side:
- N(2)-dimethylguanosine(10) in tRNA: GENERIC:10358; reactive part N(2)-dimethylguanosine 5'-phosphate residue (CHEBI:74513, position 10)
- 2 x S-adenosyl-L-homocysteine [S-adenosyl-L-homocysteine zwitterion]: CHEBI:57856; formula C14H20N6O5S, charge 0; SMILES Nc1ncnc2c1ncn2[C@@H]1O[C@H](CSCC[C@H]([NH3+])C(=O)[O-])[C@@H](O)[C@H]1O
- 2 x H(+) [hydron]: CHEBI:15378; formula H, charge 1; SMILES [H+]
Reaction SMILES (left to right): *O[C@H]1[C@@H](O)[C@H](N2C=NC3=C2N=C(N)NC3=O)O[C@@H]1COP(*)(=O)[O-].C[S+](CC[C@H]([NH3+])C(=O)[O-])C[C@H]1O[C@@H](N2C=NC3=C2N=CN=C3N)[C@H](O)[C@@H]1O.C[S+](CC[C@H]([NH3+])C(=O)[O-])C[C@H]1O[C@@H](N2C=NC3=C2N=CN=C3N)[C@H](O)[C@@H]1O>>*O[C@H]1[C@@H](O)[C@H](N2C=NC3=C2N=C(N(C)C)NC3=O)O[C@@H]1COP(*)(=O)[O-].NC1=NC=NC2=C1N=CN2[C@@H]1O[C@H](CSCC[C@H]([NH3+])C(=O)[O-])[C@@H](O)[C@H]1O.NC1=NC=NC2=C1N=CN2[C@@H]1O[C@H](CSCC[C@H]([NH3+])C(=O)[O-])[C@@H](O)[C@H]1O.[H+].[H+]
Status: approved, chemically balanced.
Gene Ontology function: GO:0160101 tRNA (guanine(10)-N2)-dimethyltransferase activity
Cross-references: MetaCyc RXN-12373
Comment: Multi-step reaction: RHEA:43128 + RHEA:43132

Enzymes curated in Swiss-Prot (5 proteins, 5 organisms):
- Pyrococcus abyssi (strain GE5 / Orsay): trmG10, tRNA (guanine(10)-N2)-dimethyltransferase (Q9UY84; experimental; PMID:15210688)
- Archaeoglobus fulgidus (strain ATCC 49558 / DSM 4304 / JCM 9628 / NBRC 100126 / VC-16): trmG10, tRNA (guanine(10)-N2)-dimethyltransferase (O29011)
- Methanocaldococcus jannaschii (strain ATCC 43067 / DSM 2661 / JAL-1 / JCM 10045 / NBRC 100440) (Methanococcus jannaschii): trmG10, tRNA (guanine(10)-N2)-dimethyltransferase (Q58120)
- Methanothermobacter thermautotrophicus (strain ATCC 29096 / DSM 1053 / JCM 10044 / NBRC 100330 / Delta H) (Methanobacterium thermoautotrophicum): trmG10, tRNA (guanine(10)-N2)-dimethyltransferase (O26820)
- Methanothermococcus thermolithotrophicus (Methanococcus thermolithotrophicus): trmG10, Probable tRNA (guanine(10)-N2)-dimethyltransferase (P05409)

Literature: PMID:15899842, PMID:15210688
